A drug group

Class
- Anti-inflammatory
- DG01955  Corticosteroid
- DG02068  Glucocorticoid

This drug group is Diflorasone.
KEGG drug group DG00418

Members
- D07827  Diflorasone (INN)
- D01327  Diflorasone diacetate (JP18/USP)  <JP/US>

Comment
- ATC code: D07AC10
